RHEA:23524: alcohol O-cinnamoyltransferase

Enzyme classification: EC 2.3.1.152, alcohol O-cinnamoyltransferase
Equation: 1-O-(trans-cinnamoyl)-beta-D-glucose + an alcohol = an alkyl cinnamate + beta-D-glucose
Left side:
- 1-O-(trans-cinnamoyl)-beta-D-glucose [1-O-trans-cinnamoyl-β-D-glucopyranose]: CHEBI:16279; formula C15H18O7, charge 0; SMILES O=C(/C=C/c1ccccc1)O[C@@H]1O[C@H](CO)[C@@H](O)[C@H](O)[C@H]1O
- an alcohol [alcohol]: CHEBI:30879; formula HOR, charge 0; SMILES *O
Right side:
- an alkyl cinnamate [alkyl cinnamate]: CHEBI:17958; formula C9H7O2R, charge 0; SMILES *OC(=O)C=Cc1ccccc1
- beta-D-glucose [β-D-glucose]: CHEBI:15903; formula C6H12O6, charge 0; SMILES OC[C@H]1O[C@@H](O)[C@H](O)[C@@H](O)[C@@H]1O
Reaction SMILES (left to right): O=C(/C=C/C1=CC=CC=C1)O[C@@H]1O[C@H](CO)[C@@H](O)[C@H](O)[C@H]1O.*O>>*OC(=O)C([H])=CC1=CC=CC=C1.OC[C@H]1O[C@@H](O)[C@H](O)[C@@H](O)[C@@H]1O
Status: approved, chemically balanced.
Gene Ontology function: GO:0047182 alcohol O-cinnamoyltransferase activity
Cross-references: MetaCyc 2.3.1.152-RXN; KEGG R04411
Comment: Published in: Mock, H.-P., Strack, D. Energetics of uridine 5′-diphosphoglucose-hydroxy-cinnamic acid acyl-glucotransferase reaction. Phytochemistry 32 (1993) 575–579. Latza, S., Gansser, D., Berger, R.G. Carbohydrate esters of cinnamic acid from fruits of Physalis peruviana, Psidium guajava and Vaccinium vitis IDAEA. Phytochemistry 43 (1996) 481–485.
